MNXR166712: (2Z,6E)-farnesyl-diphosphate diphosphate-lyase (cyclizing, (-)-alpha-cedrene-forming)

Reaction: diphosphate + (-)-alpha-cedrene = (2Z,6E)-farnesyl diphosphate
Mass and charge balanced.
Compounds:
- diphosphate (MNXM11; chebi:33019), HO7P2, charge -3, SMILES [H]OP(=O)([O-])OP(=O)([O-])[O-]
- (-)-alpha-cedrene (MNXM1364624; chebi:10216), C15H24, charge 0, SMILES CC1=CC[C@@]23C[C@@H]1C(C)(C)[C@@H]2CC[C@H]3C
- (2Z,6E)-farnesyl diphosphate (MNXM868; chebi:162247), C15H25O7P2, charge -3, SMILES CC(C)=CCC/C(C)=C/CC/C(C)=C\COP(=O)([O-])OP(=O)([O-])[O-]
EC numbers: 4.2.3.227 ((-)-alpha-cedrene synthase)

The same reaction in each source database:
- KEGG R13311 ((2Z,6E)-farnesyl-diphosphate diphosphate-lyase (cyclizing, (-)-alpha-cedrene-forming)): 2-cis,6-trans-Farnesyl diphosphate <=> (-)-alpha-Cedrene + Diphosphate
- Rhea 31423: (2Z,6E)-farnesyl diphosphate = (-)-alpha-cedrene + diphosphate
